methylparaoxon
Caenorhabditis elegans, Comparative Toxicogenomics Database, MeSH C008480

Methylparaoxon results in decreased activity of protein:
- ACHE (PMID 33176172)

Interactions in context:
- Obidoxime Chloride inhibits the reaction [methylparaoxon results in decreased activity of ACHE protein] (PMID 33176172)

Effects on cell and tissue processes:
- methylparaoxon results in decreased pharyngeal pumping, in Pharynx (PMID 33176172)
